MNXR141596: maleimide hydrolase

Reaction: (Carbamoylsulfanyl)acetic acid (MNXM165314) = 1,3-thiazolidine-2,4-dione (MNXM32323) + H2O (WATER)
Mass and charge balanced.
EC numbers: 3.5.2.16 (maleimide hydrolase)

The same reaction in each source database:
- SABIO-RK 13328: H2O + 2,4-Thiazolidinedione = (Carbamoylsulfanyl)acetic acid
